Pathway figure: General N‐glycosylation pathway in the N
Paper: CRISPR/Cas9‐Mediated Knockouts of the ALG3 and GNTI in N. benthamiana and Their Application to Pharmaceutical Production. Dolgormaa Bataa, et al. Plant Biotechnol J. 2025 Dec;23(12). PMC12665068, F1
Automatic matches of the figure's words to Homo sapiens gene names (unchecked): ALG3, ALG6, ALG10, MNS1, GALT

Caption: General N‐glycosylation pathway in the N. benthamiana WT and alg3, gntI and alg3gntI. The glycosylation pathway is illustrated starting from the intermediate M5ER on the lumen side of the ER membrane. Dolichol phosphate (PP)‐linked oligosaccharide is subsequently synthetised by asparagine‐linked glycosylation (ALG) enzymes. The final dolichol PP‐linked oligosaccharide containing three glucose residues is transferred to the Asn (N) residues of the polypeptide chain by an oligosaccharyltransferase (OST) complex. Additional enzymes for N‐glycosylation maturation are as follows: α‐glucosidase I and II (GCSI and GCSII), ER α‐mannosidase I (MNS3), Golgi class I mannosidases (MNS1/2), N‐acytelglucosaminyltransferase I (GNTI), Golgi class II mannosidase (GMII), xylosyltransferase (XYLT), N‐acytelglucosaminyltransferase II (GNTII), α1,3 fucosyltransferase (FUCT (α1,3)), galactosyltransferase (GALT) and α1,4 fucosyltransferase (FUCT (α1,4)). Glycosyltransferases targeted in this study are written in pink. Specific symbols representing the sugar residues are displayed in the box
